# Ptafr
Organism: Mus musculus
Protein name: Platelet-activating factor receptor

Ligands in cell-cell communication lists:
1. Agt (Angiotensinogen): listed by NicheNet v1; predicted
2. Avp (Vasopressin-neurophysin 2-copeptin): listed by NicheNet v1; predicted
3. Cck (Cholecystokinin): listed by NicheNet v1; predicted
4. Edn1 (Endothelin-1): listed by NicheNet v1; predicted
5. Edn2 (Endothelin-2): listed by NicheNet v1; predicted
6. Edn3 (Endothelin-3): listed by NicheNet v1; predicted
7. F2 (Prothrombin): listed by NicheNet v1; predicted
8. Gast (Gastrin): listed by NicheNet v1; predicted
9. Gcg (Pro-glucagon): listed by NicheNet v1; predicted
10. Ghrl (Appetite-regulating hormone): listed by NicheNet v1; predicted
11. Gnrh1 (Progonadoliberin-1): listed by NicheNet v1; predicted
12. Grp (Gastrin-releasing peptide): listed by NicheNet v1; predicted
13. Hcrt (Hypocretin neuropeptide precursor): listed by NicheNet v1; predicted
14. Nmb (Neuromedin-B): listed by NicheNet v1; predicted
15. Npff (Pro-FMRFamide-related neuropeptide FF): listed by NicheNet v1; predicted
16. Nts (Neurotensin/neuromedin N): listed by NicheNet v1; predicted
17. Oxt (Oxytocin-neurophysin 1): listed by NicheNet v1; predicted
18. Pmch (Pro-MCH): listed by NicheNet v1; predicted
19. Prok1 (Prokineticin-1): listed by NicheNet v1; predicted
20. Qrfp (Orexigenic neuropeptide QRFP): listed by NicheNet v1; predicted
21. Saa1 (Serum amyloid A-1 protein): listed by NicheNet v1; predicted
22. Trh (Pro-thyrotropin-releasing hormone): listed by NicheNet v1; predicted
23. Uts2 (Urotensin-2): listed by NicheNet v1; predicted
24. Uts2b (Urotensin-2B): listed by NicheNet v1; predicted
25. Xcl1 (Lymphotactin): listed by NicheNet v1; predicted